SLC32A1: pathway-derived functional interactions
Reactome functional interaction network. Organism: Homo sapiens.

- SLC32A1 acts on [catalysis, same complex, shared input] CPLX1, RIMS1, SNAP25, STX1A, STXBP1.
- SLC32A1 is functionally linked, without direction, to [same complex] DNAJC5, GAD1, GAD2, HSPA8, RAB3A, SYT1, VAMP2.